Pathway: CTP biosynthesis via de novo pathway
Organism: Bacillus anthracis (strain CDC 684 / NRRL 3495)

Class: Pyrimidine metabolism

Sub-pathway: CTP from UDP
Step 2 of 2: CTP synthase, gene pyrG (BAMEG_5627), UniProt C3LFL2, EC 6.3.4.2
  UTP + L-glutamine + ATP + H2O = CTP + L-glutamate + ADP + phosphate + 2 H(+) [RHEA:26426]
  L-glutamine + H2O = L-glutamate + NH4(+) [RHEA:15889]
  UTP + NH4(+) + ATP = CTP + ADP + phosphate + 2 H(+) [RHEA:16597]
  Regulation: Allosterically activated by GTP, when glutamine is the substrate; GTP has no effect on the reaction when ammonia is the substrate. The allosteric effector GTP functions by stabilizing the protein conformation that binds the tetrahedral intermediate(s) formed during glutamine hydrolysis. Inhibited by the product CTP, via allosteric rather than competitive inhibition.
  Function: Catalyzes the ATP-dependent amination of UTP to CTP with either L-glutamine or ammonia as the source of nitrogen. Regulates intracellular CTP levels through interactions with the four ribonucleotide triphosphates.
  Evidence for the pathway: by sequence model
